5,10-Dihydrophenazine-1,6-dicarboxylate + Oxygen <=> Phenazine-1,6-dicarboxylic acid + Hydrogen peroxide
KEGG reaction R11575

Equation
5,10-Dihydrophenazine-1,6-dicarboxylate + Oxygen <=> Phenazine-1,6-dicarboxylic acid + Hydrogen peroxide

Compounds
Oxygen (C00007, O2)
Hydrogen peroxide (C00027, H2O2)
Phenazine-1,6-dicarboxylic acid (C12119, C14H8N2O4)
5,10-Dihydrophenazine-1,6-dicarboxylate (C21474, C14H10N2O4)

Substrate-product pairs
Phenazine-1,6-dicarboxylic acid / 5,10-Dihydrophenazine-1,6-dicarboxylate (RC02502)

Pathways
Phenazine biosynthesis (map00405)
Biosynthesis of secondary metabolites (map01110)

Comment
spontaneous

Cross-references
RHEA: 49903
